Graphical abstract depicting the potential neuroprotective effects of XA in AB1–42-induced mice
The mGluR2/3 agonist xanthurenic acid improves memory, attention, and synaptic deficits by modulating glutamate release in Alzheimer’s disease model. Kyonghwan Choe, et al. Acta Pharmacol Sin. 2025 Nov 3;47(3). PMC12932659, F1

a Simplified diagram showing the production of xanthurenic acid (XA) from the kynurenine pathway. b Possible multifaceted approach of Group II mGluRs agonist XA to decrease amyloid-beta accumulation, regulating glutamate-induced ROS release, and targeting the cAMP-PKA-CREB signaling pathway. c Chemical structure of XA

Candidate Homo sapiens genes, from OCR of the figure and alias matching: IDO1, APP, GRM2, GRM3, AADAT, KYAT1, HAT1, GOT2, TAF1, KYAT3, GRIN1, GRIN2A, GRIN2B, GRIN2C, GRIN2D, GRIN3A, GRIN3B, SNAP25, SNAP23, DLG4, PRKAR1A, PRKAR1B, PRKAR2A, PRKAR2B, PRKACA, PRKACB, PRKACG, CREB1, CREB3, CREB5, CREB3L1, CREB3L2, CREB3L3, CREB3L4, CREM, ATF1, ATF2, PARP2, CAMP
